PTPN6: innate immunity interactions
Curated in InnateDB. Organism: Homo sapiens.

Complex of 3 interactors (physical association). anti tag coimmunoprecipitation, monocyte, peripheral blood, PMID 22589543
Complex of 3 interactors (physical association). far western blotting, pro-B cell, peripheral blood, PMID 11812650
Complex of 3 interactors (physical association; GRB2 dna). anti bait coimmunoprecipitation, B cell, B-lymphocyte cell line, PMID 11551923
Complex of 3 interactors (physical association; KIR3DL1 dna). anti bait coimmunoprecipitation, natural killer cell, lymphoma cell line, PMID 15187115
Complex of 3 interactors (physical association; PTPN6 dna). anti tag coimmunoprecipitation, epithelial cell, embryonic kidney cell line, PMID 20351292; anti bait coimmunoprecipitation, PMID 20351292
Complex of 4 interactors (physical association). anti tag coimmunoprecipitation, T cell, PMID 18574028
Complex of 4 interactors (physical association). chromatin immunoprecipitation assays, T cell, T-cell lymphoma cell, PMID 15870198
GRB2 interacts with PTPN6 (physical association). two hybrid, PMID 11171044; two hybrid, PMID 11328818; affinity chromatography technology, PMID 11964172; affinity chromatography technology, PMID 8632004; affinity chromatography technology, PMID 10747947
HBA1 interacts with PTPN6 (physical association). two hybrid, PMID 11171044
IFNAR1 physically interacts with PTPN6 (physical interaction). gst pull down, Mono-Mac-6 cell, PMID 8524272; coimmunoprecipitation, Mono-Mac-6 cell, PMID 8524272
IL2RB physically interacts with PTPN6 (physical interaction). coimmunoprecipitation, acute lymphoblastic leukemia cell line, PMID 9520455
JAK1 physically interacts with PTPN6 (physical interaction). coimmunoprecipitation, Mono-Mac-6 cell, PMID 8524272; enzymatic study, PMID 7629131
LAIR1 interacts with PTPN6 (physical association). two hybrid, PMID 11171044; two hybrid, PMID 11328818; affinity chromatography technology, PMID 10903717; affinity chromatography technology, PMID 9285412; affinity chromatography technology, PMID 10764762; affinity chromatography technology, PMID 11160222
LILRB1 interacts with PTPN6 (physical association). two hybrid, PMID 12163025; affinity chromatography technology, PMID 9842885
PTPN6 interacts with BCL6 (transcriptional regulation; PTPN6 dna). chromatin immunoprecipitation assay, B cell, ascites, PMID 19965633
PTPN6 interacts with CD19 (physical association). anti bait coimmunoprecipitation, B cell, Burkitt lymphoma cell line, PMID 9120258
PTPN6 interacts with CD22 (physical association). anti bait coimmunoprecipitation, B cell, Burkitt lymphoma cell line, PMID 8627166; anti bait coimmunoprecipitation, B cell, B-lymphoblastoid cell line, PMID 11551923; affinity chromatography technology, PMID 10228003; affinity chromatography technology, PMID 11356834; affinity chromatography technology, PMID 8627166; affinity chromatography technology, PMID 11551923; affinity chromatography technology, PMID 9890995
PTPN6 interacts with CD33 (physical association). coimmunoprecipitation, megakaryocytic leukemia cell line, PMID 10887109; pull down, monocyte, histiocytic lymphoma cell, PMID 10887109; pull down, myeloblast, promyelocytic leukemia cell line, PMID 17947393; anti tag coimmunoprecipitation, promyelocytic leukemia cell line, PMID 17947393; anti bait coimmunoprecipitation, monocyte, histiocytic lymphoma cell, PMID 10206955; affinity chromatography technology, PMID 10206955; anti bait coimmunoprecipitation, PMID 17947393
PTPN6 interacts with CD46 (physical association). coimmunoprecipitation, macrophage, polymorphonuclear cell, PMID 11858824
PTPN6 interacts with CEACAM1 (physical association). coimmunoprecipitation, epithelial cell of lung, lung adenocarcinoma cell line, PMID 18836450
PTPN6 interacts with Cd22 (physical association). pull down, T cell, thymus lymphoma cell line, PMID 15364920; anti bait coimmunoprecipitation, B cell, B-lymphoblastoid cell line, PMID 11551923
PTPN6 interacts with EGR1 (physical association; PTPN6 dna). chromatin immunoprecipitation assay, lymphocyte, chronic myeloid leukemia cell line, PMID 20690147
PTPN6 interacts with IL4R (physical association). anti bait coimmunoprecipitation, lymphocyte, Burkitt lymphoma cell line, PMID 9065461
PTPN6 interacts with IRF8 (physical association). anti bait coimmunoprecipitation, monocyte, histiocytic lymphoma cell, PMID 16914719
PTPN6 interacts with LILRB2 (physical association). two hybrid, PMID 12163025; affinity chromatography technology, PMID 9531263; affinity chromatography technology, PMID 9842885
PTPN6 interacts with LILRB4 (physical association). two hybrid, PMID 12163025; affinity chromatography technology, PMID 9973385
PTPN6 interacts with PILRA (physical association). two hybrid, PMID 11171044; two hybrid, PMID 11328818; affinity chromatography technology, PMID 10903717; affinity chromatography technology, PMID 10660620
PTPN6 interacts with SIGLEC10 (physical association). two hybrid, PMID 12163025; anti bait coimmunoprecipitation, fibroblast, kidney, PMID 12163025; pull down, T cell, T-lymphocyte cell line, PMID 11733002; two hybrid, PMID 11328818; anti bait coimmunoprecipitation, epithelial cell, embryonic kidney cell line, PMID 11328818
PTPN6 interacts with SIGLEC5 (physical association). coimmunoprecipitation, monocyte, histiocytic lymphoma cell, PMID 19596804
PTPN6 interacts with SIGLEC7 (physical association). anti bait coimmunoprecipitation, T cell, T-lymphocyte cell line, PMID 15292262; anti bait coimmunoprecipitation, natural killer cell, peripheral blood mononuclear cell, PMID 10499918
PTPN6 interacts with SIGLEC9 (physical association). coimmunoprecipitation, neutrophil, blood, PMID 10887109; anti bait coimmunoprecipitation, T cell, T-lymphocyte cell line, PMID 15292262
PTPN6 interacts with SMAD3 (physical association). tandem affinity purification, keratinocyte, keratinocyte cell line, PMID 18729074; affinity chromatography technology, PMID 18729074
PTPN6 interacts with Siglece (physical association). anti tag coimmunoprecipitation, monocyte, histiocytic lymphoma cell, PMID 11278955; two hybrid, PMID 11171044; anti bait coimmunoprecipitation, epithelial cell, embryonic kidney cell line, PMID 11171044; affinity chromatography technology, PMID 11171044
PTPN6 interacts with TLR2 (physical association). coimmunoprecipitation, epithelial cell of lung, lung adenocarcinoma cell line, PMID 18836450
PTPN6 interacts with ZAP70 (physical association). anti bait coimmunoprecipitation, mononuclear cell, acute myeloid leukemia cell, PMID 12763134
PTPN6 physically interacts with DNMT1 (physical interaction). chromatin immunoprecipitation assays, T cell, T-cell lymphoma cell, PMID 15870198
PTPN6 physically interacts with Gab2 (physical interaction). far western blotting, pro-B cell, peripheral blood, PMID 11812650
PTPN6 physically interacts with HDAC1 (physical interaction). chromatin immunoprecipitation assays, T cell, T-cell lymphoma cell, PMID 15870198
PTPN6 physically interacts with JAK2 (physical interaction). coimmunoprecipitation, megakaryocytic leukemia cell line, PMID 10772872
PTPN6 physically interacts with LILRB1 (physical interaction). coimmunoprecipitation, T cell, T-lymphocyte cell line, PMID 15474475; affinity chromatography technology, T cell, T-lymphocyte cell line, PMID 15474475
PTPN6 physically interacts with MAP3K7 (physical interaction). anti tag coimmunoprecipitation, kidney cell line, PMID 17079228
PTPN6 physically interacts with SRC (physical interaction). coimmunoprecipitation, lymphocyte, peripheral blood, PMID 9261115
PTPN6 physically interacts with STAT3 (physical interaction). chromatin immunoprecipitation assays, T cell, T-cell lymphoma cell, PMID 15870198
PTPN6 physically interacts with TYK2 (physical interaction). coimmunoprecipitation, Mono-Mac-6 cell, PMID 8524272; enzymatic study, PMID 7629131
Phosphorylation of IRF1 by PTPN6 (dephosphorylation; PTPN6 as enzyme, IRF1 as enzyme target). in gel phosphatase assay, monocyte, histiocytic lymphoma cell, PMID 11483597
Phosphorylation of IRF8 by PTPN6 (dephosphorylation; PTPN6 as enzyme, IRF8 as enzyme target). in gel phosphatase assay, monocyte, histiocytic lymphoma cell, PMID 11483597
Phosphorylation of MAP3K7 by PTPN6 (dephosphorylation; PTPN6 as enzyme, MAP3K7 as enzyme target). dephosphorylation reaction, PMID 17079228
SYK interacts with PTPN6 (physical association). anti bait coimmunoprecipitation, mononuclear cell, acute myeloid leukemia cell, PMID 12763134; affinity chromatography technology, PMID 10072516; affinity chromatography technology, PMID 10747947
TLR10 physically interacts with PTPN6 (physical interaction). two hybrid, PMID 16482509